Curated chemical-gene interactions, Comparative Toxicogenomics Database
Organism: organism not stated

Effects on cell and tissue processes:
- the compound results in increased positive regulation of intracellular estrogen receptor signaling pathway (PMID 30192161)

Compound: butylphen (MeSH C006862)
